MNXR203794: reaction in the MetaNetX namespace

Reaction: AH2 + 3,3'-diiodothyronamine = iodide + A + 3-iodothyronamine
Not balanced or not checked.
Compounds:
- AH2 (MNXM1105763; chebi:17499), H4*, charge 0, SMILES [H][*]([H])([H])[H]
- 3,3'-diiodothyronamine (MNXM6770; chebi:233341), C14H14I2NO2, charge 1, SMILES [NH3+]CCC1=CC(I)=C(OC2=CC=C(O)C(I)=C2)C=C1
- iodide (MNXM1371248; chebi:16382), I, charge -1, SMILES [I-]
- A (MNXM35; chebi:13193), H4*, charge 0, SMILES [H][*]([H])([H])[H]
- 3-iodothyronamine (MNXM6817; chebi:231647), C14H15INO2, charge 1, SMILES [NH3+]CCC1=CC(I)=C(OC2=CC=C(O)C=C2)C=C1

The same reaction in each source database:
- Rhea 83827: 3-iodothyronamine + iodide + A + H(+) = 3,3'-diiodothyronamine + AH2
